A glycan

## Properties
  Mass: 1949.8
  Composition: (Gal)5 (Glc)1 (GlcNAc)4 (LFuc)1

The glycan described above: (Gal)5 (Glc)1 (GlcNAc)4 (LFuc)1
KEGG glycan G12890

## Cross-references
  GlyTouCan: G94431LX
  JCGGDB: JCGG-STR016138

## References
  Chai W et al. Structural determination of novel lacto-N-decaose and its monofucosylated analogue from human milk by electrospray tandem mass spectrometry and 1H NMR spectroscopy. Arch Biochem Biophys 434:116-27 (2005) PMID:15629115
